Events in order:
1. Molecular initiating event: Inhibition, Na+/I- symporter (NIS) [molecular level]
2. Key event: Decrease of Thyroidal iodide [cellular level]
3. Key event: Thyroid hormone synthesis, Decreased [cellular level]
4. Key event: Thyroxine (T4) in serum, Decreased [tissue level]
5. Adverse outcome: Altered, Amphibian metamorphosis [organ level]

Causal links:
- Inhibition, Na+/I- symporter (NIS) leads to Decrease of Thyroidal iodide (adjacent, evidence high, quantitative understanding moderate)
- Decrease of Thyroidal iodide leads to Thyroid hormone synthesis, Decreased (adjacent, evidence high, quantitative understanding moderate)
- Thyroid hormone synthesis, Decreased leads to Thyroxine (T4) in serum, Decreased (adjacent, evidence high, quantitative understanding high)
- Inhibition, Na+/I- symporter (NIS) leads to Thyroxine (T4) in serum, Decreased (non-adjacent, evidence moderate, quantitative understanding moderate)
- Thyroxine (T4) in serum, Decreased leads to Altered, Amphibian metamorphosis (non-adjacent, evidence high, quantitative understanding high)

Prototypical stressors: Perchlorate (CAS 14797-73-0)

Taxa (evidence): African clawed frog (high)
Life stages: Development (high)
Sex: Unspecific (high)

Name: Sodium Iodide Symporter (NIS) Inhibition leading to altered amphibian metamorphosis
Adverse outcome pathway 176, AOP-Wiki. Short name: NIS inhib alters metamorphosis

Abstract:
This AOP describes how intracellular iodine deficits in thyroid follicular cells via chemical inhibition of sodium-iodide symporter (NIS) decrease thyroid hormone (TH) synthesis and cause delayed amphibian metamorphosis, or in extreme cases, arrests development. Amphibian metamorphosis is mediated by TH and successful completion of metamorphosis is generally required for organism survival. NIS is a critical transport protein that mediates iodine uptake into thyroid follicular cells making it available for thyroperoxidase (see TPO AOP) to catalyze its covalent bonding to tyrosine residues of thyroglobulin. TPO subsequently couples the iodinated tyrosines to form thyroxine (T4). Conversion of T4 to the active hormone, triiodothyronine (T3), is catalyzed by type I or II deiodinase enzymes (see DIO1 and DIO2 pAOPs) located within the peripheral organs and tissues, which then binds to thyroid receptor (TR). Activated TR then stimulates gene expression that drives the anatomical and physiological changes encompassed by the metamorphic process including limb emergence and development, lung development, gill and tail resorption, gut remodeling, metabolic profile changes in the liver, skin keratinization, etc. The model NIS inhibitor, perchlorate, has been tested in amphibian model species Xenopus laevis using in vivo study designs aiming to characterize temporal profiles of glandular hormone levels in addition to serum hormone levels and associated thyroid gland histopathology. Although there are only a few studies in amphibians that directly address NIS inhibition, these studies provide a strong weight of evidence supporting the specificity and essentiality of NIS inhibition leading to well-supported essential key events downstream.

Evidence for chemical initiation (Inhibition, Na+/I- symporter (NIS)):
Thyroid Disrupting Chemicals (TDCs) are defined as the xenobiotics that interfere with the thyroid axis with different outcomes for the organism. A very well-studied mechanism of action of the TDCs is the reduction of the circulating levels of THs by inhibiting hormone synthesis in the thyroid gland. For example, perchlorate is a very potent inhibitor of iodide uptake through the sodium/iodide symporter (Tonacchera et al., 2004). Perchlorate has been detected in human breast milk ranging from 1.4 to 92.2 mg μl–1 (10.5 μg l–1 mean) in 18 US states (Kirk et al. 2005), and 1.3 to 411 μg l–1 (9.1 μg l–1 median) in the Boston area, United States (Pearce et al. 2007). Perchlorate has also been detected in human colostrum of 46 women in the Boston area (from < 0.05 to 187.2 μmol l–1 (Leung et al. 2009)). The mechanism of perchlorate action is quite simple, as it is believed to be mediated only by the NIS inhibition (Dohan et al., 2007; Wolff, 1998). Additionally, thiocyanate and nitrate are two known inhibitors that have been found to reduce circulating TH levels (Blount et al., 2006; Steinhaus et al., 2007), but they are both less potent than perchlorate (Tonacchera et al., 2004). However, there are also contradictory results from other studies that showed no correlation between thyroid parameters and perchlorate levels in humans (Pearce et al., 2010; Amitai et al., 2007; Tellez et al., 2005).
Co-occurrence of perchlorate, nitrate, and thiocyanate can alter thyroid function in pregnant women. Horton et al. (2015) have shown positive associations between the weighted sum of urinary concentrations of these three analytes and increased TSH, with perchlorate showing the largest weight in the index. Interestingly, De Groef et al. 2006 showed that nitrate and thiocyanate, acquired through drinking water or food, account for a much larger proportion of iodine uptake inhibition than perchlorate, suggesting that NIS inhibition and any potential downstream effect by perchlorate are highly dependent on the presence of other environmental NIS inhibitors and iodine intake itself (Leung et al., 2010). In particular, Tonacchera et al. (2004) showed that the relative potency of perchlorate to inhibit radioactive I− uptake by NIS is 15, 30 and 240 times that of thiocyanate, iodide, and nitrate respectively on a molar concentration basis. These data are in line with earlier studies in rats (Alexander and Wolff, 1996; Greer et al. 1966). Contradictory findings in these studies may therefore be a result of the confounding mixtures in the environment, masking the primary effect of perchlorate.
Decreased iodine intake can decrease TH production, and therefore exposure to perchlorate might be particularly detrimental in iodine-deficient individuals (Leung et al. 2010). Moreover, biologically based dose-response modeling of the relationships among iodide status (e.g., dietary iodine levels), perchlorate dose, and TH production in pregnant women has shown that iodide intake has a profound effect on the likelihood that exposure to goitrogens will produce hypothyroxinemia (Lewandowski et al. 2015).
During pregnancy TH requirements increase, particularly during the first trimester (Alexander et al. 2004; Leung et al. 2010), due to higher concentrations of thyroxine-binding globulin, placental T4 inner-ring deiodination leading to the inactive reverse T3 (rT3), and transfer of small amounts of T4 to the foetus (during the first trimester foetal thyroid function is absent). Moreover, glomerular filtration rate and clearance of proteins and other molecules are both increased during pregnancy, possibly causing increased renal iodide clearance and a decreased of circulating plasma iodine (Glinoer, 1997). Thus, even though the foetal thyroid can trap iodide by about 12 week of gestation (Fisher and Klein, 1981), high concentrations of maternal perchlorate may potentially decrease thyroidal iodine available to the foetus by inhibiting placental NIS (Leung et al. 2010).
Consequences of TH deficiency depend on the developmental timing of the deficiency (Zoeller and Rovet, 2004). For instance, if the TH deficiency occurs during early pregnancy, offspring show visual attention, visual processing and gross motor skills deficits, while if it occurs later, offspring may show subnormal visual and visuospatial skills, along with slower response speeds and motor deficits. If TH insufficiency occurs after birth, language and memory skills are most predominantly affected (Zoeller and Rovet, 2004).
Along this line, age and developmental stage are crucial in determining sensitivity to NIS inhibitors (e.g., perchlorate, thiocyanate, and nitrate). In this regard, McMullen et al. (2017) have shown that adolescent boys and girls, more than adults, represent vulnerable subpopulations to NIS symporter inhibitors. Altogether these studies indicate that age, gender, developmental stage, and dietary iodine levels can affect the impact of NIS inhibitors.
Finally, ten more small simple-structured molecules were identified in a large screening study (Lecat-Guillet et al., 2008b) that could block iodide uptake by specifically disrupting NIS in a dose-dependent manner. These molecules were named Iodide Transport Blockers (ITBs). There are few organic molecules that lead to NIS inhibition but no direct interaction with NIS has been determined (Gerard et al., 1994; Kaminsky et al., 1991). Up to date, only dysidenin, a toxin isolated from the marine sponge Dysidea herbacea, has been reported to specifically inhibit NIS (Van Sande et al., 2003). Finally, the aryltrifluoroborates were found to inhibit iodide uptake with an IC50 value of 0.4 μM on rat-derived thyroid cells (Lecat-Guillet et al., 2008a). The biological activity is rationalized by the presence of the BF3− ion as a minimal binding motif for substrate recognition at the iodide binding site.
It has been also shown that many anions, such as ClO3-, SCN-, NO3-, ReO4-, TcO4- and in a lower extent Br- and BF4-, are also acting as NIS substrates and they enter the cell by the same transporter mechanism (Van Sande et al., 2003). It has been also shown that ClO4- is transferred by NIS with high affinity and is considered as one of its most potent inhibitors (Dohan et al., 2007). Most recently, the aryltrifluoroborates were also shown to inhibit NIS function (Lecat-Guillet et al., 2008a). A library of 17,020 compounds was tested by a radioactive screening method with high specificity using transfected mammalian cells (Lecat-Guillet et al., 2008b; 2007) for NIS inhibition evaluation. Further studies with the most powerful inhibitors showed a high diversity in their structure and mode of action (Lindenthal et al., 2009).

Regulatory relevance (Altered, Amphibian metamorphosis):
Altered metamorphosis is a critical apical endpoint evaluated as part of regulatory test guideline studies (OECD, 2009, 2015; US EPA 2009, 2015). Measurable effects on metamorphic rates can be an indication of endocrine disruption, and more specifically thyroid disruption, due to the requirement of thyroid hormone for amphibians to undergo metamorphosis. Although this outcome is evaluated at the level of the individual organism, delayed or arrested metamorphosis can have implications toward population-level effects; however, significant effects on metamorphic rates are typically considered in a weight-of-evidence evaluation to determine a chemical's potential to cause thyroid disruption.

References:
Hornung, M.W., Degitz, S.J., Korte, L.M., Olson, J.M., Kosian, P.A., Linnum, A.L. and Tietge, J.E., 2010. Inhibition of thyroid hormone release from cultured amphibian thyroid glands by methimazole, 6-propylthiouracil, and perchlorate. Toxicological Sciences, 118(1), pp.42-51.
Tietge, J.E., Holcombe, G.W., Flynn, K.M., Kosian, P.A., Korte, J.J., Anderson, L.E., Wolf, D.C. and Degitz, S.J., 2005. Metamorphic inhibition of Xenopus laevis by sodium perchlorate: effects on development and thyroid histology. Environmental Toxicology and Chemistry, 24(4), pp.926-933.
Tietge, J.E., Butterworth, B.C., Haselman, J.T., Holcombe, G.W., Hornung, M.W., Korte, J.J., Kosian, P.A., Wolfe, M. and Degitz, S.J., 2010. Early temporal effects of three thyroid hormone synthesis inhibitors in Xenopus laevis. Aquatic Toxicology, 98(1), pp.44-50.